Organism: Oceanobacillus iheyensis (strain DSM 14371 / CIP 107618 / JCM 11309 / KCTC 3954 / HTE831)

Sub-pathway: D-xylulose 5-phosphate from L-arabinose (bacterial route)
Step 1 of 3: L-arabinose isomerase, gene araA (OB2797), UniProt Q8EMP4, EC 5.3.1.4
  beta-L-arabinopyranose = L-ribulose [RHEA:14821]
  Cofactors: Mn(2+)
  Evidence for the pathway: by sequence model

Pathway: L-arabinose degradation via L-ribulose (carbohydrate degradation) in Oceanobacillus iheyensis (strain DSM 14371 / CIP 107618 / JCM 11309 / KCTC 3954 / HTE831).
